(-)-Isopiperitenone (cpd19023) in ModelSEED biochemistry

formula C10H14O, charge 0, mass 150.0; SMILES C=C(C)[C@H]1CCC(C)=CC1=O; InChIKey SEZLYIWMVRUIKT-SECBINFHSA-N

Synonyms: (-)-(4R)-Isopiperitenone; (4R)-p-mentha-1,8-dien-3-one; (6R)-3-methyl-6-(prop-1-en-2-yl)cyclohex-2-en-1-one; (6R)-isopiperitenone

KEGG C02485; MetaCyc CPD-1090; ChEBI 15408

Formed in:
- NAD + (-)-trans-Isopiperitenol <=> NADH + H+ + (-)-Isopiperitenone (rxn19950, EC 1.1.1.223)
Consumed in:
- (-)-Isopiperitenone => Piperitenone (rxn19951, EC 5.3.3.11)
- NADPH + H+ + (-)-Isopiperitenone <=> NADP + (+)-cis-Isopulegone (rxn39714, EC 1.3.1.82)